MNXR197675: reaction in the MetaNetX namespace

Reaction: UDP (MNXM1102128) + oleanolate 3-beta-D-glucuronoside-(3,1)-galactoside-28-glucoside (MNXM1372529) = UDP-alpha-D-glucose (MNXM1364019) + oleanolate 3-beta-D-glucuronoside-(3,1)-galactoside (MNXM8960)
Mass and charge balanced.
Compounds:
- UDP (MNXM1102128; chebi:58223), C9H11N2O12P2, charge -3, SMILES O=C1C=CN([C@@H]2O[C@H](COP(=O)([O-])OP(=O)([O-])[O-])[C@@H](O)[C@H]2O)C(=O)N1
- oleanolate 3-beta-D-glucuronoside-(3,1)-galactoside-28-glucoside (MNXM1372529; metacycM:CPD-9464), C48H75O19, charge -1, SMILES CC1(C)CC[C@]2(C(=O)O[C@@H]3O[C@H](CO)[C@@H](O)[C@H](O)[C@H]3O)CC[C@]3(C)C(=CC[C@@H]4[C@@]5(C)CC[C@H](O[C@@H]6O[C@H](C(=O)[O-])[C@@H](O)[C@H](O[C@@H]7O[C@H](CO)[C@H](O)[C@H](O)[C@H]7O)[C@H]6O)C(C)(C)[C@@H]5CC[C@]43C)[C@@H]2C1
- UDP-alpha-D-glucose (MNXM1364019; chebi:58885), C15H22N2O17P2, charge -2, SMILES O=C1C=CN([C@@H]2O[C@H](COP(=O)([O-])OP(=O)([O-])O[C@H]3O[C@H](CO)[C@@H](O)[C@H](O)[C@H]3O)[C@@H](O)[C@H]2O)C(=O)N1
- oleanolate 3-beta-D-glucuronoside-(3,1)-galactoside (MNXM8960; metacycM:CPD-9461), C42H64O14, charge -2, SMILES CC1(C)CC[C@]2(C(=O)[O-])CC[C@]3(C)C(=CC[C@@H]4[C@@]5(C)CC[C@H](O[C@@H]6O[C@H](C(=O)[O-])[C@@H](O)[C@H](O[C@@H]7O[C@H](CO)[C@H](O)[C@H](O)[C@H]7O)[C@H]6O)C(C)(C)[C@@H]5CC[C@]43C)[C@@H]2C1
EC numbers: 2.4.1

The same reaction in each source database:
- MetaCyc RXN-9005: UDP-alpha-D-glucose + oleanolate 3-beta-D-glucuronoside-(3,1)-galactoside => oleanolate 3-beta-D-glucuronoside-(3,1)-galactoside-28-glucoside + UDP
